Pathway figure: Down-regulation of MHC-I antigen processing pathway by tumour cells and possible therapeutic targets
Paper: Regulation of the antigen presentation machinery in cancer and its implication for immune surveillance. Adithya Balasubramanian, et al. Biochem Soc Trans. 2022 Apr 29;50(2):825-837. PMC9162455, F1
Text mining of the figure suggests these Homo sapiens genes: MYC, IFNG, NLRC5, STAT1, IRF1, DUX4, B2M, TAP1, EZH2, EGFR, GIP, IFNR, SPPL3, SND1, MAL2, ATG4B

Caption: Green text: expression/over-expression negatively regulates antigen presentation. Red text: reduced/loss of expression negatively regulates antigen presentation.
